Organism: Homo sapiens
Source: CORUM
Cell line: HUVECs
Purification: anti bait coimmunoprecipitation
Reference: PMID 12509223

Subunits (2):
- YES1 (YES proto-oncogene 1, Src family tyrosine kinase): Tyrosine-protein kinase Yes
- FLT1 (fms related receptor tyrosine kinase 1): Vascular endothelial growth factor receptor 1

Complex: FLT1-YES complex
The cytoplasmic tyrosine kinase Src binds to KDR (FLK-1) upon VEGF stimulation, whereas other Src family kinases, such as Fyn and Yes, associate with FLT1 indicating that FYN and YES play important roles in the early steps of VEGF-mediated signaling via FLT1 receptor.
Synonyms: VEGFR1-YES complex
Functions: angiogenesis; cell surface receptor protein tyrosine kinase signaling pathway; cellular response to vascular endothelial growth factor stimulus; vascular endothelial growth factor signaling pathway; vascular endothelial growth factor binding; vascular endothelial growth factor receptor signaling pathway
